oxytocin, Thr(4)-Gly(7)-
Rattus norvegicus, Comparative Toxicogenomics Database, MeSH C045427

Interactions in context:
- Bicuculline inhibits the reaction [oxytocin, Thr(4)-Gly(7)- results in increased activity of OXTR protein] (PMID 11069593)

Effects on cell and tissue processes:
- [oxytocin, Thr(4)-Gly(7)- binds to and results in increased activity of OXTR protein] which results in increased excitatory postsynaptic potential, in Posterior Horn Cells, Cells, Cultured (PMID 9502799)
- Bicuculline inhibits the reaction [[oxytocin, Thr(4)-Gly(7)- results in increased activity of OXTR protein] which results in increased inhibitory postsynaptic potential], in CA1 Region, Hippocampal, Pyramidal Cells (PMID 11069593)
- [oxytocin, Thr(4)-Gly(7)- results in increased activity of OXTR protein] which results in increased inhibitory postsynaptic potential, in CA1 Region, Hippocampal, Pyramidal Cells (PMID 11069593)
- [oxytocin, Thr(4)-Gly(7)- results in increased activity of OXTR protein] which results in increased inhibitory postsynaptic potential, in CA1 Region, Hippocampal, Interneurons (PMID 11069593)
